NOG (Homo sapiens): relations recorded in Comparative Toxicogenomics Database (part 3 of 5)
This database curates links between chemicals and genes. Its gene-to-gene pairs are inferred by rule, often only because both genes are linked to the same chemical, so the cited papers may not show a direct effect.

NOG controls expression of IRX1 [PMID 27188386]; IRX2 [PMID 27188386]; IRX3 [PMID 27188386]; IRX4 [PMID 27188386]; IRX5 [PMID 27188386]; ISL1 [PMID 27188386]; ISL2 [PMID 27188386]; ISM1 [PMID 27188386]; ISOC2 [PMID 27188386]; IST1 [PMID 27188386]; ITFG2 [PMID 27188386]; ITGA2 [PMID 27188386]; ITGA3 [PMID 27188386]; ITGA4 [PMID 27188386]; ITGA6 [PMID 27188386]; ITGA8 [PMID 27188386]; ITGA9 [PMID 27188386]; ITGAM [PMID 27188386]; ITGAV [PMID 27188386]; ITGB5 [PMID 27188386]; ITGB6 [PMID 27188386]; ITGB8 [PMID 27188386]; ITIH5 [PMID 27188386]; ITM2A [PMID 27188386]; ITM2B [PMID 27188386].
NOG controls expression of ITM2C [PMID 27188386]; ITPKB [PMID 27188386]; ITPR1 [PMID 27188386]; ITPR2 [PMID 27188386]; ITPR3 [PMID 27188386]; ITPRID2 [PMID 27188386]; ITPRIP [PMID 27188386]; ITPRIPL2 [PMID 27188386]; IVNS1ABP [PMID 27188386]; JADE1 [PMID 27188386]; JADE2 [PMID 27188386]; JAG1 [PMID 27188386]; JAK1 [PMID 27188386]; JAK3 [PMID 27188386]; JAKMIP2 [PMID 27188386]; JAKMIP2-AS1 [PMID 27188386]; JAM2 [PMID 27188386]; JARID2 [PMID 27188386]; JAZF1 [PMID 27188386]; JCAD [PMID 27188386]; JDP2 [PMID 27188386]; JKAMP [PMID 27188386]; JMJD1C [PMID 27188386]; JMJD1C-AS1 [PMID 27188386]; JPH1 [PMID 27188386].
NOG controls expression of JPH2 [PMID 27188386]; JPH3 [PMID 27188386]; JPH4 [PMID 27188386]; JPT1 [PMID 27188386]; JPT2 [PMID 27188386]; JUN [PMID 27188386]; JUNB [PMID 27188386]; KANK3 [PMID 27188386]; KANK4 [PMID 27188386]; KANSL1-AS1 [PMID 27188386]; KAT14 [PMID 27188386]; KAT2B [PMID 27188386]; KAT6A [PMID 27188386]; KAT6B [PMID 27188386]; KAT7 [PMID 27188386]; KATNAL2 [PMID 27188386]; KATNBL1 [PMID 27188386]; KBTBD11 [PMID 27188386]; KBTBD2 [PMID 27188386]; KBTBD4 [PMID 27188386]; KBTBD8 [PMID 27188386]; KCMF1 [PMID 27188386]; KCNA1 [PMID 27188386]; KCNA2 [PMID 27188386]; KCNA5 [PMID 27188386].
NOG controls expression of KCNAB1 [PMID 27188386]; KCNB1 [PMID 27188386]; KCNC1 [PMID 27188386]; KCNC3 [PMID 27188386]; KCND2 [PMID 27188386]; KCNE1 [PMID 27188386]; KCNE3 [PMID 27188386]; KCNG1 [PMID 27188386]; KCNG3 [PMID 27188386]; KCNH5 [PMID 27188386]; KCNH7 [PMID 27188386]; KCNIP4 [PMID 27188386]; KCNJ12 [PMID 27188386]; KCNJ13 [PMID 27188386]; KCNJ16 [PMID 27188386]; KCNJ2 [PMID 27188386]; KCNJ3 [PMID 27188386]; KCNJ4 [PMID 27188386]; KCNJ8 [PMID 27188386]; KCNK1 [PMID 27188386]; KCNK10 [PMID 27188386]; KCNK12 [PMID 27188386]; KCNK5 [PMID 27188386]; KCNK6 [PMID 27188386]; KCNMB4 [PMID 27188386].
NOG controls expression of KCNN2 [PMID 27188386]; KCNN3 [PMID 27188386]; KCNQ1 [PMID 27188386]; KCNQ2 [PMID 27188386]; KCNS3 [PMID 27188386]; KCNT2 [PMID 27188386]; KCNV1 [PMID 27188386]; KCP [PMID 27188386]; KCTD1 [PMID 27188386]; KCTD11 [PMID 27188386]; KCTD12 [PMID 27188386]; KCTD14 [PMID 27188386]; KCTD15 [PMID 27188386]; KDELR2 [PMID 27188386]; KDF1 [PMID 27188386]; KDM2B [PMID 27188386]; KDM4B [PMID 27188386]; KDM4C [PMID 27188386]; KDM4D [PMID 27188386]; KDM5C [PMID 27188386]; KDM6B [PMID 27188386]; KDM7A [PMID 27188386]; KDM8 [PMID 27188386]; KDR [PMID 27188386]; KDSR [PMID 27188386].
NOG controls expression of KEAP1 [PMID 27188386]; KHDRBS1 [PMID 27188386]; KHK [PMID 27188386]; KHSRP [PMID 27188386]; KIAA0040 [PMID 27188386]; KIAA0319 [PMID 27188386]; KIAA0408 [PMID 27188386]; KIAA0930 [PMID 27188386]; KIAA1191 [PMID 27188386]; KIAA1217 [PMID 27188386]; KIAA1549 [PMID 27188386]; KIAA1549L [PMID 27188386]; KIAA1671 [PMID 27188386]; KIAA1755 [PMID 27188386]; KIAA1958 [PMID 27188386]; KICS2 [PMID 27188386]; KIDINS220 [PMID 27188386]; KIF13A [PMID 27188386]; KIF15 [PMID 27188386]; KIF16B [PMID 27188386]; KIF18A [PMID 27188386]; KIF1A [PMID 27188386]; KIF21A [PMID 27188386]; KIF21B [PMID 27188386]; KIF25-AS1 [PMID 27188386].
NOG controls expression of KIF26A [PMID 27188386]; KIF28P [PMID 27188386]; KIF2C [PMID 27188386]; KIF3C [PMID 27188386]; KIF5A [PMID 27188386]; KIF5C [PMID 27188386]; KIF6 [PMID 27188386]; KIFAP3 [PMID 27188386]; KIFC2 [PMID 27188386]; KIFC3 [PMID 27188386]; KIRREL1 [PMID 27188386]; KIRREL2 [PMID 27188386]; KIRREL3 [PMID 27188386]; KISS1R [PMID 27188386]; KIT [PMID 27188386]; KITLG [PMID 27188386]; KIZ [PMID 27188386]; KLF11 [PMID 27188386]; KLF12 [PMID 27188386]; KLF15 [PMID 27188386]; KLF3 [PMID 27188386]; KLF3-AS1 [PMID 27188386]; KLF4 [PMID 27188386]; KLF5 [PMID 27188386]; KLF6 [PMID 27188386].
NOG controls expression of KLF9 [PMID 27188386]; KLHDC7A [PMID 27188386]; KLHDC8A [PMID 27188386]; KLHDC8B [PMID 27188386]; KLHDC9 [PMID 27188386]; KLHL13 [PMID 27188386]; KLHL14 [PMID 27188386]; KLHL18 [PMID 27188386]; KLHL2 [PMID 27188386]; KLHL21 [PMID 27188386]; KLHL23 [PMID 27188386]; KLHL24 [PMID 27188386]; KLHL29 [PMID 27188386]; KLHL4 [PMID 27188386]; KLHL41 [PMID 27188386]; KLHL5 [PMID 27188386]; KLHL7 [PMID 27188386]; KLK10 [PMID 27188386]; KLK8 [PMID 27188386]; KLKB1 [PMID 27188386]; KLRG2 [PMID 27188386]; KMT2A [PMID 27188386]; KMT2D [PMID 27188386]; KMT5B [PMID 27188386]; KNDC1 [PMID 27188386].
NOG controls expression of KNL1 [PMID 27188386]; KNOP1 [PMID 27188386]; KPNA1 [PMID 27188386]; KPNA5 [PMID 27188386]; KRAS [PMID 27188386]; KREMEN1 [PMID 27188386]; KRT17 [PMID 27188386]; KRT18 [PMID 27188386]; KRT19 [PMID 27188386]; KRT222 [PMID 27188386]; KRT23 [PMID 27188386]; KRT7 [PMID 27188386]; KRT8 [PMID 27188386]; KRTAP1-5 [PMID 27188386]; KSR1 [PMID 27188386]; KSR2 [PMID 27188386]; KTN1 [PMID 27188386]; KYNU [PMID 27188386]; L1CAM [PMID 27188386]; L1TD1 [PMID 27188386]; L2HGDH [PMID 27188386]; L3MBTL1 [PMID 27188386]; LACC1 [PMID 27188386]; LACTB [PMID 27188386]; LAGE3 [PMID 27188386].
NOG controls expression of LAMA2 [PMID 27188386]; LAMA4 [PMID 27188386]; LAMA5 [PMID 27188386]; LAMB1 [PMID 27188386]; LAMB2P1 [PMID 27188386]; LAMC2 [PMID 27188386]; LAMC3 [PMID 27188386]; LAMP1 [PMID 27188386]; LAMP2 [PMID 27188386]; LAMP3 [PMID 27188386]; LARGE2 [PMID 27188386]; LARP1 [PMID 27188386]; LARP1B [PMID 27188386]; LARP4 [PMID 27188386]; LARP6 [PMID 27188386]; LARP7 [PMID 27188386]; LARS1 [PMID 27188386]; LASP1NB [PMID 27188386]; LATS2 [PMID 27188386]; LAYN [PMID 27188386]; LCA5 [PMID 27188386]; LCK [PMID 27188386]; LCN1 [PMID 27188386]; LCOR [PMID 27188386]; LCP1 [PMID 27188386].
NOG controls expression of LCP2 [PMID 27188386]; LCTL [PMID 27188386]; LDB2 [PMID 27188386]; LDHA [PMID 27188386]; LDHD [PMID 27188386]; LDLR [PMID 27188386]; LDLRAD3 [PMID 27188386]; LDLRAP1 [PMID 27188386]; LEF1 [PMID 27188386]; LEMD1 [PMID 27188386]; LEPR [PMID 27188386]; LEPROT [PMID 27188386]; LFNG [PMID 27188386]; LGALS1 [PMID 27188386]; LGALS3 [PMID 27188386]; LGALS3BP [PMID 27188386]; LGALS8 [PMID 27188386]; LGI1 [PMID 27188386]; LGR4 [PMID 27188386]; LGR5 [PMID 27188386]; LHFPL4 [PMID 27188386]; LHFPL6 [PMID 27188386]; LHX2 [PMID 27188386]; LHX8 [PMID 27188386]; LHX9 [PMID 27188386].
NOG controls expression of LIFR [PMID 27188386]; LIG3 [PMID 27188386]; LIG4 [PMID 27188386]; LIM2 [PMID 27188386]; LIMA1 [PMID 27188386]; LIMCH1 [PMID 27188386]; LIN7A [PMID 27188386]; LINC-PINT [PMID 27188386]; LINC00173 [PMID 27188386]; LINC00261 [PMID 27188386]; LINC00304 [PMID 27188386]; LINC00342 [PMID 27188386]; LINC00467 [PMID 27188386]; LINC00472 [PMID 27188386]; LINC00491 [PMID 27188386]; LINC00515 [PMID 27188386]; LINC00526 [PMID 27188386]; LINC00537 [PMID 27188386]; LINC00540 [PMID 27188386]; LINC00597 [PMID 27188386]; LINC00623 [PMID 27188386]; LINC00632 [PMID 27188386]; LINC00645 [PMID 27188386]; LINC00648 [PMID 27188386]; LINC00662 [PMID 27188386].
NOG controls expression of LINC00663 [PMID 27188386]; LINC00664 [PMID 27188386]; LINC00673 [PMID 27188386]; LINC00698 [PMID 27188386]; LINC00847 [PMID 27188386]; LINC00900 [PMID 27188386]; LINC00926 [PMID 27188386]; LINC00942 [PMID 27188386]; LINC00960 [PMID 27188386]; LINC00992 [PMID 27188386]; LINC00997 [PMID 27188386]; LINC01003 [PMID 27188386]; LINC01088 [PMID 27188386]; LINC01089 [PMID 27188386]; LINC01128 [PMID 27188386]; LINC01138 [PMID 27188386]; LINC01139 [PMID 27188386]; LINC01208 [PMID 27188386]; LINC01234 [PMID 27188386]; LINC01405 [PMID 27188386]; LINC01503 [PMID 27188386]; LINC01549 [PMID 27188386]; LINC01560 [PMID 27188386]; LINC01963 [PMID 27188386]; LINC02210 [PMID 27188386].
NOG controls expression of LINGO1 [PMID 27188386]; LINGO2 [PMID 27188386]; LIPA [PMID 27188386]; LIPG [PMID 27188386]; LIPH [PMID 27188386]; LITAF [PMID 27188386]; LIX1 [PMID 27188386]; LLGL1 [PMID 27188386]; LLGL2 [PMID 27188386]; LMAN1 [PMID 27188386]; LMBRD1 [PMID 27188386]; LMF1 [PMID 27188386]; LMLN [PMID 27188386]; LMNA [PMID 27188386]; LMO1 [PMID 27188386]; LMO2 [PMID 27188386]; LMO3 [PMID 27188386]; LMO4 [PMID 27188386]; LMO7 [PMID 27188386]; LMOD2 [PMID 27188386]; LMX1A [PMID 27188386]; LNPEP [PMID 27188386]; LNPK [PMID 27188386]; LNX1 [PMID 27188386]; LONP2 [PMID 27188386].
NOG controls expression of LONRF3 [PMID 27188386]; LOX [PMID 27188386]; LPAR1 [PMID 27188386]; LPAR2 [PMID 27188386]; LPAR3 [PMID 27188386]; LPAR4 [PMID 27188386]; LPAR5 [PMID 27188386]; LPAR6 [PMID 27188386]; LPCAT1 [PMID 27188386]; LPCAT2 [PMID 27188386]; LPCAT4 [PMID 27188386]; LPGAT1 [PMID 27188386]; LPIN1 [PMID 27188386]; LPL [PMID 27188386]; LPP [PMID 27188386]; LRAT [PMID 27188386]; LRATD1 [PMID 27188386]; LRATD2 [PMID 27188386]; LRCH1 [PMID 27188386]; LRFN1 [PMID 27188386]; LRFN5 [PMID 27188386]; LRIG1 [PMID 27188386]; LRIG3 [PMID 27188386]; LRP10 [PMID 27188386]; LRP11 [PMID 27188386].
NOG controls expression of LRP12 [PMID 27188386]; LRP2 [PMID 27188386]; LRP4 [PMID 27188386]; LRP6 [PMID 27188386]; LRP8 [PMID 27188386]; LRPAP1 [PMID 27188386]; LRPPRC [PMID 27188386]; LRRC1 [PMID 27188386]; LRRC10B [PMID 27188386]; LRRC17 [PMID 27188386]; LRRC20 [PMID 27188386]; LRRC28 [PMID 27188386]; LRRC34 [PMID 27188386]; LRRC37A4P [PMID 27188386]; LRRC37BP1 [PMID 27188386]; LRRC3B [PMID 27188386]; LRRC4 [PMID 27188386]; LRRC49 [PMID 27188386]; LRRC4C [PMID 27188386]; LRRC55 [PMID 27188386]; LRRC69 [PMID 27188386]; LRRC8B [PMID 27188386]; LRRC8C [PMID 27188386]; LRRC8E [PMID 27188386]; LRRFIP1 [PMID 27188386].
NOG controls expression of LRRK1 [PMID 27188386]; LRRK2 [PMID 27188386]; LRRN1 [PMID 27188386]; LRRN3 [PMID 27188386]; LRRN4 [PMID 27188386]; LRRTM1 [PMID 27188386]; LRRTM4 [PMID 27188386]; LSAMP [PMID 27188386]; LSM11 [PMID 27188386]; LSM14B [PMID 27188386]; LSM8 [PMID 27188386]; LSR [PMID 27188386]; LST1 [PMID 27188386]; LTA4H [PMID 27188386]; LTB [PMID 27188386]; LTBP1 [PMID 27188386]; LTBP3 [PMID 27188386]; LTBP4 [PMID 27188386]; LTN1 [PMID 27188386]; LUC7L [PMID 27188386]; LUM [PMID 27188386]; LUZP1 [PMID 27188386]; LY6K [PMID 27188386]; LY6S-AS1 [PMID 27188386]; LY75 [PMID 27188386].
NOG controls expression of LY96 [PMID 27188386]; LYN [PMID 27188386]; LYPD1 [PMID 27188386]; LYPD3 [PMID 27188386]; LYPD6 [PMID 27188386]; LYPD6B [PMID 27188386]; LYRM2 [PMID 27188386]; LYRM9 [PMID 27188386]; LYSMD2 [PMID 27188386]; LYST [PMID 27188386]; LYVE1 [PMID 27188386]; LYZL6 [PMID 27188386]; LZTFL1 [PMID 27188386]; LZTS1 [PMID 27188386]; MAB21L1 [PMID 27188386]; MAB21L2 [PMID 27188386]; MACC1 [PMID 27188386]; MACF1 [PMID 27188386]; MACIR [PMID 27188386]; MACROD1 [PMID 27188386]; MACROD2 [PMID 27188386]; MACROH2A1 [PMID 27188386]; MACROH2A2 [PMID 27188386]; MADCAM1 [PMID 27188386]; MAEL [PMID 27188386].
NOG controls expression of MAF [PMID 27188386]; MAFB [PMID 27188386]; MAFF [PMID 27188386]; MAFG [PMID 27188386]; MAFK [PMID 27188386]; MAGEL2 [PMID 27188386]; MAGI2 [PMID 27188386]; MAGI2-AS3 [PMID 27188386]; MAGI3 [PMID 27188386]; MAGOHB [PMID 27188386]; MAK [PMID 27188386]; MAL2 [PMID 27188386]; MALAT1 [PMID 27188386]; MALT1 [PMID 27188386]; MAMDC2 [PMID 27188386]; MAML2 [PMID 27188386]; MAN1A1 [PMID 27188386]; MAN1A2 [PMID 27188386]; MAN1C1 [PMID 27188386]; MAN2A1 [PMID 27188386]; MAN2A2 [PMID 27188386]; MAN2B2 [PMID 27188386]; MANEAL [PMID 27188386]; MAOA [PMID 27188386]; MAOB [PMID 27188386].
NOG controls expression of MAP1A [PMID 27188386]; MAP1B [PMID 27188386]; MAP1LC3C [PMID 27188386]; MAP2 [PMID 27188386]; MAP2K5 [PMID 27188386]; MAP2K6 [PMID 27188386]; MAP3K12 [PMID 27188386]; MAP3K14 [PMID 27188386]; MAP3K2 [PMID 27188386]; MAP3K20 [PMID 27188386]; MAP3K21 [PMID 27188386]; MAP3K4 [PMID 27188386]; MAP3K5 [PMID 27188386]; MAP3K7 [PMID 27188386]; MAP3K8 [PMID 27188386]; MAP3K9 [PMID 27188386]; MAP4 [PMID 27188386]; MAP4K1 [PMID 27188386]; MAP4K4 [PMID 27188386]; MAP4K5 [PMID 27188386]; MAP6 [PMID 27188386]; MAP7 [PMID 27188386]; MAP7D2 [PMID 27188386]; MAP9 [PMID 27188386]; MAPK10 [PMID 27188386].
NOG controls expression of MAPK12 [PMID 27188386]; MAPK13 [PMID 27188386]; MAPK8 [PMID 27188386]; MAPKAP1 [PMID 27188386]; MAPRE2 [PMID 27188386]; MAPT [PMID 27188386]; MARCHF1 [PMID 27188386]; MARCHF3 [PMID 27188386]; MARK4 [PMID 27188386]; MARS1 [PMID 27188386]; MARVELD1 [PMID 27188386]; MARVELD2 [PMID 27188386]; MARVELD3 [PMID 27188386]; MAST4 [PMID 27188386]; MATCAP2 [PMID 27188386]; MATK [PMID 27188386]; MATN2 [PMID 27188386]; MATN3 [PMID 27188386]; MATR3 [PMID 27188386]; MAVS [PMID 27188386]; MAX [PMID 27188386]; MB [PMID 27188386]; MBD2 [PMID 27188386]; MBD4 [PMID 27188386]; MBD5 [PMID 27188386].
NOG controls expression of MBIP [PMID 27188386]; MBNL1 [PMID 27188386]; MBNL2 [PMID 27188386]; MBNL3 [PMID 27188386]; MBOAT1 [PMID 27188386]; MBP [PMID 27188386]; MBTD1 [PMID 27188386]; MCAM [PMID 27188386]; MCC [PMID 27188386]; MCF2L [PMID 27188386]; MCFD2 [PMID 27188386]; MCM2 [PMID 27188386]; MCM3AP [PMID 27188386]; MCM3AP-AS1 [PMID 27188386]; MCM5 [PMID 27188386]; MCM6 [PMID 27188386]; MCM7 [PMID 27188386]; MCOLN3 [PMID 27188386]; MCPH1 [PMID 27188386]; MCRIP2 [PMID 27188386]; MCTP1 [PMID 27188386]; MCUB [PMID 27188386]; MDFIC [PMID 27188386]; MDGA1 [PMID 27188386]; MDH1 [PMID 27188386].
NOG controls expression of MDM2 [PMID 27188386]; MDM4 [PMID 27188386]; ME1 [PMID 27188386]; ME2 [PMID 27188386]; ME3 [PMID 27188386]; MECOM [PMID 27188386]; MECP2 [PMID 27188386]; MED13L [PMID 27188386]; MED14 [PMID 27188386]; MED17 [PMID 27188386]; MED24 [PMID 27188386]; MED30 [PMID 27188386]; MED6 [PMID 27188386]; MEDAG [PMID 27188386]; MEF2A [PMID 27188386]; MEF2C [PMID 27188386]; MEG3 [PMID 27188386]; MEGF10 [PMID 27188386]; MEGF6 [PMID 27188386]; MEIOB [PMID 27188386]; MEIOC [PMID 27188386]; MEIS1 [PMID 27188386]; MEIS2 [PMID 27188386]; MELTF [PMID 27188386]; MELTF-AS1 [PMID 27188386].
NOG controls expression of MEOX1 [PMID 27188386]; MEPCE [PMID 27188386]; MESP1 [PMID 27188386]; MEST [PMID 27188386]; MET [PMID 27188386]; METRN [PMID 27188386]; METRNL [PMID 27188386]; METTL21A [PMID 27188386]; METTL22 [PMID 27188386]; METTL8 [PMID 27188386]; METTL9 [PMID 27188386]; MEX3A [PMID 27188386]; MEX3B [PMID 27188386]; MFAP3L [PMID 27188386]; MFAP5 [PMID 27188386]; MFHAS1 [PMID 27188386]; MFNG [PMID 27188386]; MFSD1 [PMID 27188386]; MFSD3 [PMID 27188386]; MFSD6 [PMID 27188386]; MGARP [PMID 27188386]; MGAT4A [PMID 27188386]; MGAT4B [PMID 27188386]; MGAT5 [PMID 27188386]; MGAT5B [PMID 27188386].
NOG controls expression of MGLL [PMID 27188386]; MGST1 [PMID 27188386]; MGST2 [PMID 27188386]; MIA [PMID 27188386]; MIAT [PMID 27188386]; MIB2 [PMID 27188386]; MICAL1 [PMID 27188386]; MICAL2 [PMID 27188386]; MICALL1 [PMID 27188386]; MICB [PMID 27188386]; MICOS10P1 [PMID 27188386]; MICU3 [PMID 27188386]; MID1 [PMID 27188386]; MID1IP1 [PMID 27188386]; MIDEAS [PMID 27188386]; MIDN [PMID 27188386]; MIER3 [PMID 27188386]; MIF4GD [PMID 27188386]; MIGA1 [PMID 27188386]; MINDY3 [PMID 27188386]; MIPEP [PMID 27188386]; MIR100HG [PMID 27188386]; MIR101-1 [PMID 27188386]; MIR124-2HG [PMID 27188386]; MIR17HG [PMID 27188386].
NOG controls expression of MIR1915HG [PMID 27188386]; MIR205HG [PMID 27188386]; MIR21 [PMID 27188386]; MIR210HG [PMID 27188386]; MIR22HG [PMID 27188386]; MIR30C2 [PMID 27188386]; MIR31HG [PMID 27188386]; MIR34A [PMID 27188386]; MIR503HG [PMID 27188386]; MIR570HG [PMID 27188386]; MIR600HG [PMID 27188386]; MIS18A [PMID 27188386]; MIS18BP1 [PMID 27188386]; MITF [PMID 27188386]; MKI67 [PMID 27188386]; MKLN1 [PMID 27188386]; MKRN1 [PMID 27188386]; MLF1 [PMID 27188386]; MLKL [PMID 27188386]; MLLT10 [PMID 27188386]; MLLT11 [PMID 27188386]; MLLT3 [PMID 27188386]; MLLT6 [PMID 27188386]; MLPH [PMID 27188386]; MLXIPL [PMID 27188386].
NOG controls expression of MMAA [PMID 27188386]; MMAB [PMID 27188386]; MMD [PMID 27188386]; MME [PMID 27188386]; MMP14 [PMID 27188386]; MMP16 [PMID 27188386]; MMP2 [PMID 27188386]; MMP25 [PMID 27188386]; MMRN1 [PMID 27188386]; MN1 [PMID 27188386]; MND1 [PMID 27188386]; MNS1 [PMID 27188386]; MNX1 [PMID 27188386]; MOB1A [PMID 27188386]; MOB3B [PMID 27188386]; MOCOS [PMID 27188386]; MORC4 [PMID 27188386]; MORF4L2-AS1 [PMID 27188386]; MORN3 [PMID 27188386]; MORN4 [PMID 27188386]; MOSMO [PMID 27188386]; MOSPD1 [PMID 27188386]; MOV10 [PMID 27188386]; MOXD1 [PMID 27188386]; MPC1 [PMID 27188386].
NOG controls expression of MPC2 [PMID 27188386]; MPHOSPH8 [PMID 27188386]; MPHOSPH9 [PMID 27188386]; MPI [PMID 27188386]; MPP1 [PMID 27188386]; MPP2 [PMID 27188386]; MPPED2 [PMID 27188386]; MPRIP [PMID 27188386]; MPZ [PMID 27188386]; MPZL1 [PMID 27188386]; MPZL2 [PMID 27188386]; MPZL3 [PMID 27188386]; MRC2 [PMID 27188386]; MRGPRF [PMID 27188386]; MRO [PMID 27188386]; MROH1 [PMID 27188386]; MRPL15 [PMID 27188386]; MRPL4 [PMID 27188386]; MRPL40 [PMID 27188386]; MRPL50 [PMID 27188386]; MRPS14 [PMID 27188386]; MRRF [PMID 27188386]; MRS2 [PMID 27188386]; MRTFA [PMID 27188386]; MSANTD3 [PMID 27188386].
NOG controls expression of MSANTD4 [PMID 27188386]; MSH6 [PMID 27188386]; MSI2 [PMID 27188386]; MSL1 [PMID 27188386]; MSL3 [PMID 27188386]; MSRB2 [PMID 27188386]; MSRB3 [PMID 27188386]; MSS51 [PMID 27188386]; MST1L [PMID 27188386]; MSX1 [PMID 27188386]; MSX2 [PMID 27188386]; MT1E [PMID 27188386]; MT1F [PMID 27188386]; MT1G [PMID 27188386]; MT1H [PMID 27188386]; MT1HL1 [PMID 27188386]; MT1M [PMID 27188386]; MT1X [PMID 27188386]; MT2A [PMID 27188386]; MTA3 [PMID 27188386]; MTAP [PMID 27188386]; MTARC1 [PMID 27188386]; MTARC2 [PMID 27188386]; MTBP [PMID 27188386]; MTCL3 [PMID 27188386].
NOG controls expression of MTDH [PMID 27188386]; MTERF2 [PMID 27188386]; MTF2 [PMID 27188386]; MTG1 [PMID 27188386]; MTHFD1 [PMID 27188386]; MTHFD1L [PMID 27188386]; MTHFD2 [PMID 27188386]; MTHFD2L [PMID 27188386]; MTHFSD [PMID 27188386]; MTM1 [PMID 27188386]; MTMR11 [PMID 27188386]; MTMR2 [PMID 27188386]; MTMR3 [PMID 27188386]; MTMR6 [PMID 27188386]; MTPAP [PMID 27188386]; MTRES1 [PMID 27188386]; MTSS1 [PMID 27188386]; MTSS2 [PMID 27188386]; MTURN [PMID 27188386]; MTUS1 [PMID 27188386]; MTUS2 [PMID 27188386]; MUC1 [PMID 27188386]; MUC15 [PMID 27188386]; MUC19 [PMID 27188386]; MUC3A [PMID 27188386].
NOG controls expression of MUC4 [PMID 27188386]; MUSTN1 [PMID 27188386]; MUTYH [PMID 27188386]; MVB12A [PMID 27188386]; MVB12B [PMID 27188386]; MXD1 [PMID 27188386]; MXRA5 [PMID 27188386]; MXRA7 [PMID 27188386]; MYB [PMID 27188386]; MYBL1 [PMID 27188386]; MYBPC2 [PMID 27188386]; MYC [PMID 27188386]; MYCBP2 [PMID 27188386]; MYCL [PMID 27188386]; MYCN [PMID 27188386]; MYCT1 [PMID 27188386]; MYEF2 [PMID 27188386]; MYF5 [PMID 27188386]; MYF6 [PMID 27188386]; MYL10 [PMID 27188386]; MYL12B [PMID 27188386]; MYL5 [PMID 27188386]; MYL7 [PMID 27188386]; MYL9 [PMID 27188386]; MYLIP [PMID 27188386].
NOG controls expression of MYLK [PMID 27188386]; MYLK3 [PMID 27188386]; MYNN [PMID 27188386]; MYO10 [PMID 27188386]; MYO1D [PMID 27188386]; MYO1E [PMID 27188386]; MYO3B [PMID 27188386]; MYO5A [PMID 27188386]; MYO5B [PMID 27188386]; MYO5C [PMID 27188386]; MYO7A [PMID 27188386]; MYOCD [PMID 27188386]; MYOF [PMID 27188386]; MYOZ1 [PMID 27188386]; MYOZ3 [PMID 27188386]; MYRFL [PMID 27188386]; MYT1 [PMID 27188386]; MZF1 [PMID 27188386]; N4BP1 [PMID 27188386]; N4BP2L1 [PMID 27188386]; N4BP2L2 [PMID 27188386]; N4BP3 [PMID 27188386]; N6AMT1 [PMID 27188386]; NAA16 [PMID 27188386]; NAA80 [PMID 27188386].
NOG controls expression of NAAA [PMID 27188386]; NAALAD2 [PMID 27188386]; NAB1 [PMID 27188386]; NABP1 [PMID 27188386]; NACC2 [PMID 27188386]; NADK2 [PMID 27188386]; NADSYN1 [PMID 27188386]; NAGK [PMID 27188386]; NAGLU [PMID 27188386]; NAIP [PMID 27188386]; NALF1 [PMID 27188386]; NALF2 [PMID 27188386]; NANOG [PMID 27188386]; NANOS1 [PMID 27188386]; NANP [PMID 27188386]; NANS [PMID 27188386]; NAP1L5 [PMID 27188386]; NAPG [PMID 27188386]; NASP [PMID 27188386]; NAT1 [PMID 27188386]; NAT8L [PMID 27188386]; NATD1 [PMID 27188386]; NAV1 [PMID 27188386]; NAV2 [PMID 27188386]; NAV3 [PMID 27188386].
NOG controls expression of NBDY [PMID 27188386]; NBL1 [PMID 27188386]; NBN [PMID 27188386]; NBPF1 [PMID 27188386]; NBPF10 [PMID 27188386]; NBR2 [PMID 27188386]; NCALD [PMID 27188386]; NCAM1 [PMID 27188386]; NCAM2 [PMID 27188386]; NCAN [PMID 27188386]; NCAPD2 [PMID 27188386]; NCAPH [PMID 27188386]; NCBP2 [PMID 27188386]; NCLN [PMID 27188386]; NCOA3 [PMID 27188386]; NCOA7 [PMID 27188386]; NCOR2 [PMID 27188386]; NDC1 [PMID 27188386]; NDC80 [PMID 27188386]; NDE1 [PMID 27188386]; NDFIP1 [PMID 27188386]; NDFIP2 [PMID 27188386]; NDNF [PMID 27188386]; NDP [PMID 27188386]; NDRG1 [PMID 27188386].
NOG controls expression of NDRG3 [PMID 27188386]; NDRG4 [PMID 27188386]; NDST4 [PMID 27188386]; NDUFA2 [PMID 27188386]; NDUFAF7 [PMID 27188386]; NDUFAF8 [PMID 27188386]; NDUFB1 [PMID 27188386]; NEAT1 [PMID 27188386]; NEB [PMID 27188386]; NEBL [PMID 27188386]; NECAB1 [PMID 27188386]; NECTIN2 [PMID 27188386]; NECTIN3 [PMID 27188386]; NECTIN4 [PMID 27188386]; NEDD4 [PMID 27188386]; NEDD4L [PMID 27188386]; NEDD9 [PMID 27188386]; NEFH [PMID 27188386]; NEFL [PMID 27188386]; NEFM [PMID 27188386]; NEGR1 [PMID 27188386]; NEIL1 [PMID 27188386]; NEIL2 [PMID 27188386]; NEK2 [PMID 27188386]; NEK6 [PMID 27188386].
NOG controls expression of NELL1 [PMID 27188386]; NELL2 [PMID 27188386]; NENF [PMID 27188386]; NEO1 [PMID 27188386]; NEPRO [PMID 27188386]; NES [PMID 27188386]; NETO1 [PMID 27188386]; NETO2 [PMID 27188386]; NEURL1B [PMID 27188386]; NEUROD1 [PMID 27188386]; NEXMIF [PMID 27188386]; NEXN [PMID 27188386]; NF1 [PMID 27188386]; NFASC [PMID 27188386]; NFAT5 [PMID 27188386]; NFATC1 [PMID 27188386]; NFATC4 [PMID 27188386]; NFE2 [PMID 27188386]; NFE2L2 [PMID 27188386]; NFE2L3 [PMID 27188386]; NFIA [PMID 27188386]; NFIB [PMID 27188386]; NFIC [PMID 27188386]; NFKBIZ [PMID 27188386]; NFRKB [PMID 27188386].
NOG controls expression of NFX1 [PMID 27188386]; NFYB [PMID 27188386]; NGEF [PMID 27188386]; NGFR [PMID 27188386]; NHLH2 [PMID 27188386]; NHS [PMID 27188386]; NHSL1 [PMID 27188386]; NIBAN1 [PMID 27188386]; NIBAN2 [PMID 27188386]; NID1 [PMID 27188386]; NIFK [PMID 27188386]; NIFK-AS1 [PMID 27188386]; NIN [PMID 27188386]; NIP7 [PMID 27188386]; NIPA1 [PMID 27188386]; NIPAL1 [PMID 27188386]; NIPAL2 [PMID 27188386]; NIPBL [PMID 27188386]; NIPSNAP1 [PMID 27188386]; NKAIN1 [PMID 27188386]; NKAIN2 [PMID 27188386]; NKAIN3 [PMID 27188386]; NKAIN4 [PMID 27188386]; NKAPD1 [PMID 27188386]; NKD1 [PMID 27188386].
NOG controls expression of NKIRAS1 [PMID 27188386]; NKTR [PMID 27188386]; NLGN1 [PMID 27188386]; NLGN3 [PMID 27188386]; NLN [PMID 27188386]; NLRP7 [PMID 27188386]; NLRX1 [PMID 27188386]; NME1 [PMID 27188386]; NME4 [PMID 27188386]; NME8 [PMID 27188386]; NMI [PMID 27188386]; NMNAT2 [PMID 27188386]; NMRK1 [PMID 27188386]; NMRK2 [PMID 27188386]; NMU [PMID 27188386]; NNMT [PMID 27188386]; NNT-AS1 [PMID 27188386]; NOCT [PMID 27188386]; NOL3 [PMID 27188386]; NOL4 [PMID 27188386]; NOP16 [PMID 27188386]; NOS1 [PMID 27188386]; NOS2 [PMID 27188386]; NOTCH2NLA [PMID 27188386]; NOVA1 [PMID 27188386].
NOG controls expression of NPAS3 [PMID 27188386]; NPAS4 [PMID 27188386]; NPC2 [PMID 27188386]; NPFFR2 [PMID 27188386]; NPHP4 [PMID 27188386]; NPL [PMID 27188386]; NPNT [PMID 27188386]; NPPB [PMID 27188386]; NPR2 [PMID 27188386]; NPR3 [PMID 27188386]; NPRL3 [PMID 27188386]; NPTX1 [PMID 27188386]; NPTX2 [PMID 27188386]; NPTXR [PMID 27188386]; NPY [PMID 27188386]; NPY1R [PMID 27188386]; NPY2R [PMID 27188386]; NQO1 [PMID 27188386]; NQO2 [PMID 27188386]; NR0B1 [PMID 27188386]; NR1D2 [PMID 27188386]; NR2C1 [PMID 27188386]; NR2C2 [PMID 27188386]; NR2E1 [PMID 27188386]; NR2F1 [PMID 27188386].
NOG controls expression of NR2F1-AS1 [PMID 27188386]; NR2F2 [PMID 27188386]; NR2F2-AS1 [PMID 27188386]; NR3C1 [PMID 27188386]; NR3C2 [PMID 27188386]; NR4A2 [PMID 27188386]; NR4A3 [PMID 27188386]; NRARP [PMID 27188386]; NRCAM [PMID 27188386]; NRDE2 [PMID 27188386]; NRG1 [PMID 27188386]; NRG2 [PMID 27188386]; NRG3 [PMID 27188386]; NRGN [PMID 27188386]; NRIP1 [PMID 27188386]; NRIP3 [PMID 27188386]; NRK [PMID 27188386]; NRN1 [PMID 27188386]; NRP1 [PMID 27188386]; NRP2 [PMID 27188386]; NRTN [PMID 27188386]; NRXN1 [PMID 27188386]; NRXN2 [PMID 27188386]; NRXN3 [PMID 27188386]; NSD2 [PMID 27188386].
NOG controls expression of NSG1 [PMID 27188386]; NSL1 [PMID 27188386]; NSMAF [PMID 27188386]; NSUN7 [PMID 27188386]; NT5C2 [PMID 27188386]; NT5DC1 [PMID 27188386]; NT5DC2 [PMID 27188386]; NT5E [PMID 27188386]; NTF4 [PMID 27188386]; NTM [PMID 27188386]; NTN4 [PMID 27188386]; NTNG2 [PMID 27188386]; NTRK1 [PMID 27188386]; NTRK2 [PMID 27188386]; NTS [PMID 27188386]; NUCB2 [PMID 27188386]; NUCKS1 [PMID 27188386]; NUDCD1 [PMID 27188386]; NUDT11 [PMID 27188386]; NUDT12 [PMID 27188386]; NUDT21 [PMID 27188386]; NUDT4 [PMID 27188386]; NUDT5 [PMID 27188386]; NUDT7 [PMID 27188386]; NUFIP1 [PMID 27188386].
NOG controls expression of NUFIP2 [PMID 27188386]; NUMA1 [PMID 27188386]; NUP160 [PMID 27188386]; NUP210 [PMID 27188386]; NUP58 [PMID 27188386]; NUP62CL [PMID 27188386]; NUP88 [PMID 27188386]; NUSAP1 [PMID 27188386]; NUTF2 [PMID 27188386]; NWD2 [PMID 27188386]; NXPE3 [PMID 27188386]; NXPH2 [PMID 27188386]; NXT2 [PMID 27188386]; NYNRIN [PMID 27188386]; OAF [PMID 27188386]; OAT [PMID 27188386]; OBSL1 [PMID 27188386]; OCIAD2 [PMID 27188386]; OCLN [PMID 27188386]; ODAD2 [PMID 27188386]; ODAD3 [PMID 27188386]; ODAD4 [PMID 27188386]; OGA [PMID 27188386]; OGDHL [PMID 27188386]; OGFOD1 [PMID 27188386].
NOG controls expression of OGFRL1 [PMID 27188386]; OGG1 [PMID 27188386]; OLA1 [PMID 27188386]; OLFM1 [PMID 27188386]; OLFM3 [PMID 27188386]; OLFML1 [PMID 27188386]; OLFML2A [PMID 27188386]; OLFML3 [PMID 27188386]; OLIG3 [PMID 27188386]; OLMALINC [PMID 27188386]; OMA1 [PMID 27188386]; ONECUT2 [PMID 27188386]; OPCML [PMID 27188386]; OPLAH [PMID 27188386]; OPN3 [PMID 27188386]; OPRK1 [PMID 27188386]; ORAI2 [PMID 27188386]; ORAI3 [PMID 27188386]; ORM1 [PMID 27188386]; ORMDL2 [PMID 27188386]; OSBP2 [PMID 27188386]; OSBPL10 [PMID 27188386]; OSBPL2 [PMID 27188386]; OSBPL3 [PMID 27188386]; OSBPL6 [PMID 27188386].
NOG controls expression of OSCP1 [PMID 27188386]; OSGIN2 [PMID 27188386]; OSMR [PMID 27188386]; OSR1 [PMID 27188386]; OSTF1 [PMID 27188386]; OSTM1 [PMID 27188386]; OTOGL [PMID 27188386]; OTUB1 [PMID 27188386]; OTUB2 [PMID 27188386]; OTUD1 [PMID 27188386]; OTUD4 [PMID 27188386]; OTUD7B [PMID 27188386]; OTULINL [PMID 27188386]; OTX1 [PMID 27188386]; OTX2 [PMID 27188386]; OTX2-AS1 [PMID 27188386]; OVOL1 [PMID 27188386]; OVOL2 [PMID 27188386]; P2RX4 [PMID 27188386]; P2RX5 [PMID 27188386]; P2RY1 [PMID 27188386]; P3H2 [PMID 27188386]; P4HA2 [PMID 27188386]; P4HTM [PMID 27188386]; PABIR2 [PMID 27188386].
NOG controls expression of PABPC4L [PMID 27188386]; PABPC5 [PMID 27188386]; PABPN1 [PMID 27188386]; PACSIN3 [PMID 27188386]; PADI2 [PMID 27188386]; PADI3 [PMID 27188386]; PAFAH1B1 [PMID 27188386]; PAG1 [PMID 27188386]; PAGE4 [PMID 27188386]; PAGR1 [PMID 27188386]; PAH [PMID 27188386]; PAIP1 [PMID 27188386]; PAIP2B [PMID 27188386]; PAK1 [PMID 27188386]; PAK3 [PMID 27188386]; PAK5 [PMID 27188386]; PAK6 [PMID 27188386]; PALD1 [PMID 27188386]; PALLD [PMID 27188386]; PALM2AKAP2 [PMID 27188386]; PALM3 [PMID 27188386]; PALS1 [PMID 27188386]; PAMR1 [PMID 27188386]; PAN2 [PMID 27188386]; PAN3-AS1 [PMID 27188386].
NOG controls expression of PANK4 [PMID 27188386]; PANX2 [PMID 27188386]; PAPLN [PMID 27188386]; PAPOLA [PMID 27188386]; PAPOLG [PMID 27188386]; PAPPA [PMID 27188386]; PAPSS2 [PMID 27188386]; PAQR5 [PMID 27188386]; PAQR8 [PMID 27188386]; PAQR9 [PMID 27188386]; PARD3B [PMID 27188386]; PARD6B [PMID 27188386]; PARD6G-AS1 [PMID 27188386]; PARM1 [PMID 27188386]; PARP11 [PMID 27188386]; PARP12 [PMID 27188386]; PARP16 [PMID 27188386]; PARP8 [PMID 27188386]; PARP9 [PMID 27188386]; PARVA [PMID 27188386]; PASK [PMID 27188386]; PATJ [PMID 27188386]; PATL1 [PMID 27188386]; PATZ1 [PMID 27188386]; PAWR [PMID 27188386].
NOG controls expression of PAX1 [PMID 27188386]; PAX2 [PMID 27188386]; PAX3 [PMID 27188386]; PAX5 [PMID 27188386]; PAX6 [PMID 27188386]; PAX7 [PMID 27188386]; PAXIP1-DT [PMID 27188386]; PBK [PMID 27188386]; PBLD [PMID 27188386]; PBX1 [PMID 27188386]; PBX2 [PMID 27188386]; PBX3 [PMID 27188386]; PBXIP1 [PMID 27188386]; PCAT7 [PMID 27188386]; PCBD1 [PMID 27188386]; PCBD2 [PMID 27188386]; PCBP2 [PMID 27188386]; PCBP4 [PMID 27188386]; PCDH10 [PMID 27188386]; PCDH11Y [PMID 27188386]; PCDH17 [PMID 27188386]; PCDH18 [PMID 27188386]; PCDH19 [PMID 27188386]; PCDH20 [PMID 27188386]; PCDH7 [PMID 27188386].
NOG controls expression of PCDH8 [PMID 27188386]; PCDH9 [PMID 27188386]; PCDHA2 [PMID 27188386]; PCDHB10 [PMID 27188386]; PCDHB14 [PMID 27188386]; PCDHB15 [PMID 27188386]; PCDHB16 [PMID 27188386]; PCDHB2 [PMID 27188386]; PCDHB4 [PMID 27188386]; PCDHB6 [PMID 27188386]; PCDHB7 [PMID 27188386]; PCED1A [PMID 27188386]; PCGF2 [PMID 27188386]; PCGF5 [PMID 27188386]; PCIF1 [PMID 27188386]; PCK1 [PMID 27188386]; PCLAF [PMID 27188386]; PCLO [PMID 27188386]; PCM1 [PMID 27188386]; PCMTD1 [PMID 27188386]; PCNX1 [PMID 27188386]; PCOLCE [PMID 27188386]; PCOLCE2 [PMID 27188386]; PCP4L1 [PMID 27188386]; PCSK1 [PMID 27188386].
NOG controls expression of PCSK5 [PMID 27188386]; PCSK6 [PMID 27188386]; PCSK9 [PMID 27188386]; PCYT1B [PMID 27188386]; PDCD4 [PMID 27188386]; PDCD4-AS1 [PMID 27188386]; PDCD6 [PMID 27188386]; PDCD7 [PMID 27188386]; PDE10A [PMID 27188386]; PDE11A [PMID 27188386]; PDE12 [PMID 27188386]; PDE1A [PMID 27188386]; PDE1C [PMID 27188386]; PDE2A [PMID 27188386]; PDE3A [PMID 27188386]; PDE3B [PMID 27188386]; PDE4A [PMID 27188386]; PDE4B [PMID 27188386]; PDE4D [PMID 27188386]; PDE4DIP [PMID 27188386]; PDE5A [PMID 27188386]; PDE6B [PMID 27188386]; PDE7A [PMID 27188386]; PDE8A [PMID 27188386]; PDE9A [PMID 27188386].